MNXR202220: reaction in the MetaNetX namespace

Reaction: UDP (MNXM1102128) + (4Z,15Z)-bilirubin IXalpha C12-beta-D-glucuronoside (MNXM1410626) = UDP-alpha-D-glucuronate (MNXM1104890) + (4Z,15Z)-bilirubin IXalpha (MNXM1371811)
Mass and charge balanced.

The same reaction in each source database:
- Rhea 75099: (4Z,15Z)-bilirubin IXalpha + UDP-alpha-D-glucuronate = (4Z,15Z)-bilirubin IXalpha C12-beta-D-glucuronoside + UDP
